ACBD3 (acyl-CoA binding domain containing 3)
Signalling relations curated in SPIKE. Organism: Homo sapiens.

- Interacts with: SMURF2 (Y2H) [PMID 15231748]